A compound

Properties:
Formula: C16H18N2O
Exact mass: 254.1419
Mol weight: 254.33

The compound described above: Amphenone B
KEGG compound C07616

Cross-references:
CAS: 2686-47-7
PubChem: 9818
ChEBI: 2678
NIKKAJI: J354.054E
